Organism: Arabidopsis thaliana
Source: AGRIS AtRegNet

Targets (1):
- PHB (AT2G34710), Homeobox-leucine zipper family protein / lipid-binding START domain-containing protein: direct, Taylor-Teeples et al. 2014, PMID 25533953

Regulon: RGA1 regulon
Regulator gene: AT2G01570, GRAS family transcription factor family protein
